Organism: Gillisella ampelina (strain ATCC BAA-846 / DSM 112012 / S4) (Agrobacterium vitis)

Member: Cobyric acid synthase, gene cobQ (Avi_2571), UniProt B9JX68
  Function: Catalyzes amidations at positions B, D, E, and G on adenosylcobyrinic A,C-diamide. NH(2) groups are provided by glutamine, and one molecule of ATP is hydrogenolyzed for each amidation.
  Evidence for the pathway: by sequence model

Sub-pathway: adenosylcobalamin from cob(II)yrinate a,c-diamide
Step 7 of 7: Adenosylcobinamide-GDP ribazoletransferase, gene cobS (Avi_2016), UniProt B9JW08, EC 2.7.8.26
  alpha-ribazole + adenosylcob(III)inamide-GDP = adenosylcob(III)alamin + GMP + H(+) [RHEA:16049]
  alpha-ribazole 5'-phosphate + adenosylcob(III)inamide-GDP = adenosylcob(III)alamin 5'-phosphate + GMP + H(+) [RHEA:23560]
  Cofactors: Mg(2+)
  Location: Cell inner membrane; Multi-pass membrane protein
  Function: Joins adenosylcobinamide-GDP and alpha-ribazole to generate adenosylcobalamin (Ado-cobalamin). Also synthesizes adenosylcobalamin 5'-phosphate from adenosylcobinamide-GDP and alpha-ribazole 5'-phosphate.
  Evidence for the pathway: by sequence model

Pathway: adenosylcobalamin biosynthesis (cofactor biosynthesis) in Gillisella ampelina (strain ATCC BAA-846 / DSM 112012 / S4) (Agrobacterium vitis).
